Organism: Xanthomonas campestris pv. campestris (strain ATCC 33913 / DSM 3586 / NCPPB 528 / LMG 568 / P 25)

Sub-pathway: 3-deoxy-D-manno-octulosonate from D-ribulose 5-phosphate
Step 2 of 3: 2-dehydro-3-deoxyphosphooctonate aldolase, gene kdsA (XCC1698), UniProt Q8P9Z5, EC 2.5.1.55
  D-arabinose 5-phosphate + phosphoenolpyruvate + H2O = 3-deoxy-alpha-D-manno-2-octulosonate-8-phosphate + phosphate [RHEA:14053]
  Location: Cytoplasm
  Evidence for the pathway: by sequence model

Pathway: 3-deoxy-D-manno-octulosonate biosynthesis (carbohydrate biosynthesis) in Xanthomonas campestris pv. campestris (strain ATCC 33913 / DSM 3586 / NCPPB 528 / LMG 568 / P 25).
